Operon: yhiL
Organism: Escherichia coli K-12 MG1655
Source: RegulonDB 14.5
Location: 3632852-3634458, reverse strand
Promoter sequences: the transcription start is the capital letter

Genes in order:
1. yhiL (b4660): DUF4049 domain-containing protein YhiL

Transcription units:
- yhiL, from promoter yhiLp (sigma28). Weak evidence.
